Target family: H+/K+-ATPases
Class: transporter

Members:
- ATP4A: ATP4A (ATPase H+/K+ transporting subunit alpha)
- ATP12A: ATP12A (ATPase H+/K+ transporting non-gastric alpha2 subunit)
- ATP4B: ATP4B (ATPase H+/K+ transporting subunit beta)